Organism: Campylobacter lari (strain RM2100 / D67 / ATCC BAA-1060)

Sub-pathway: chorismate from D-erythrose 4-phosphate and phosphoenolpyruvate
Step 2 of 7: 3-dehydroquinate synthase, gene aroB (Cla_0696), UniProt B9KG40, EC 4.2.3.4
  7-phospho-2-dehydro-3-deoxy-D-arabino-heptonate = 3-dehydroquinate + phosphate [RHEA:21968]
  Cofactors: Co(2+), Zn(2+), NAD(+)
  Location: Cytoplasm
  Function: Catalyzes the conversion of 3-deoxy-D-arabino-heptulosonate 7-phosphate (DAHP) to dehydroquinate (DHQ).
  Evidence for the pathway: by sequence model
Step 3 of 7: 3-dehydroquinate dehydratase, gene aroQ (Cla_0230), UniProt B9KEV8, EC 4.2.1.10
  3-dehydroquinate = 3-dehydroshikimate + H2O [RHEA:21096]
  Evidence for the pathway: by sequence model
Step 7 of 7: Chorismate synthase, gene aroC (Cla_1493), UniProt B9KE09, EC 4.2.3.5
  5-O-(1-carboxyvinyl)-3-phosphoshikimate = chorismate + phosphate [RHEA:21020]
  Cofactors: FMNH2
  Evidence for the pathway: by sequence model

Pathway: chorismate biosynthesis (metabolic intermediate biosynthesis) in Campylobacter lari (strain RM2100 / D67 / ATCC BAA-1060).
